MNXR195574: reaction in the MetaNetX namespace

Reaction: sphing-4-enine-phosphocholine (MNXM1104253) + H2O (WATER) = sphing-4-enine (MNXM1364421) + H(+) (MNXM1) + phosphocholine (MNXM229)
Mass and charge balanced.
Compounds:
- sphing-4-enine-phosphocholine (MNXM1104253; chebi:58906), C23H50N2O5P, charge 1, SMILES CCCCCCCCCCCCC/C=C/[C@@H](O)[C@@H]([NH3+])COP(=O)([O-])OCC[N+](C)(C)C
- H2O (WATER; mnx:WATER), H2O, charge 0, SMILES [H]O[H]
- sphing-4-enine (MNXM1364421; chebi:57756), C18H38NO2, charge 1, SMILES CCCCCCCCCCCCC/C=C/[C@@H](O)[C@@H]([NH3+])CO
- H(+) (MNXM1; mnx:PROTON), H, charge 1, SMILES [H+]
- phosphocholine (MNXM229; chebi:295975), C5H13NO4P, charge -1, SMILES C[N+](C)(C)CCOP(=O)([O-])[O-]

The same reaction in each source database:
- Rhea 41095: sphing-4-enine-phosphocholine + H2O = sphing-4-enine + phosphocholine + H(+)
- VMH SMPD4: Water + sphingosylphosphorylcholine => h + choline phosphate(1-) + sphingosine(1+)
